Organism: Homo sapiens
Specific function: Bifunctional modulator of guanine nucleotide-binding proteins (G proteins) (PubMed:19211784, PubMed:27621449). Acts as a non-receptor guanine nucleotide exchange factor which binds to and activates guanine nucleotide-binding protein G(i) alpha subunits (PubMed:19211784, PubMed:21954290, PubMed:23509302, PubMed:25187647). Also acts as a guanine nucleotide dissociation inhibitor for guanine nucleotide-binding protein G(s) subunit alpha GNAS (PubMed:27621449). Essential for cell migration (PubMed:20462955, PubMed:16139227, PubMed:19211784, PubMed:21954290). Interacts in complex with G(i) alpha subunits with the EGFR receptor, retaining EGFR at the cell membrane following ligand stimulation and promoting EGFR signaling which triggers cell migration (PubMed:20462955). Binding to Gi-alpha subunits displaces the beta and gamma subunits from the heterotrimeric G-protein complex which enhances phosphoinositide 3-kinase (PI3K)-dependent phosphorylation and kinase activity of AKT1/PKB (PubMed:19211784). Phosphorylation of AKT1/PKB induces the phosphorylation of downstream effectors GSK3 and FOXO1/FKHR, and regulates DNA replication and cell proliferation (By similarity). Binds in its tyrosine-phosphorylated form to the phosphatidylinositol 3-kinase (PI3K) regulatory subunit PIK3R1 which enables recruitment of PIK3R1 to the EGFR receptor, enhancing PI3K activity and cell migration (PubMed:21954290). Plays a role as a key modulator of the AKT-mTOR signaling pathway, controlling the tempo of the process of newborn neuron integration during adult neurogenesis, including correct neuron positioning, dendritic development and synapse formation (By similarity). Inhibition of G(s) subunit alpha GNAS leads to reduced cellular levels of cAMP and suppression of cell proliferation (PubMed:27621449). Essential for the integrity of the actin cytoskeleton (PubMed:16139227, PubMed:19211784). Required for formation of actin stress fibers and lamellipodia (PubMed:15882442). May be involved in membrane sorting in the early endosome (PubMed:15882442). Plays a role in ciliogenesis and cilium morphology and positioning and this may partly be through regulation of the localization of scaffolding protein CROCC/Rootletin (PubMed:27623382).
Domains: HOOK_N (PF19047)

Associated metabolites
Tempo

Gene Ontology
Biological process: regulation of actin cytoskeleton organization; activation of protein kinase activity; positive regulation of epidermal growth factor receptor signaling pathway; TOR signaling; membrane organization; regulation of DNA replication; regulation of neuron projection development; regulation of protein phosphorylation; cytoskeleton-dependent intracellular transport; cell migration; small GTPase mediated signal transduction; cytoplasmic microtubule organization; lamellipodium assembly; positive regulation of stress fiber assembly; nervous system development; regulation of cell proliferation; DNA replication; positive regulation of protein localization to cilium; positive regulation of cilium assembly; maintenance of protein location in plasma membrane; activation of protein kinase B activity
Cellular component: ciliary basal body; COPI-coated Golgi to ER transport vesicle; lamellipodium; centrosome; cytosol; cytoplasm; endoplasmic reticulum; plasma membrane; membrane; Golgi apparatus; cytoplasmic vesicle; centriole
Molecular function: actin binding; phosphatidylinositol binding; guanyl-nucleotide exchange factor activity; G-protein alpha-subunit binding; protein homodimerization activity; protein kinase C binding; insulin receptor binding; epidermal growth factor receptor binding; vascular endothelial growth factor receptor 2 binding; GDP-dissociation inhibitor activity; G-protein gamma-subunit binding; dynein light intermediate chain binding; protein kinase B binding; microtubule binding; SH2 domain binding

References
PMID 15815621, PMID 15489334, PMID 18669648, PMID 19690332, PMID 17974005, PMID 16139227, PMID 20068231, PMID 23186163, PMID 21269460, PMID 24275569, PMID 21406692, PMID 15882442, PMID 15749703, PMID 17185515, PMID 19211784, PMID 20462955, PMID 21954290, PMID 23509302, PMID 25187647, PMID 27864364, PMID 27621449, PMID 26917597, PMID 30194280, PMID 31363053, PMID 31570568

Protein: Girdin (gene CCDC88A, UniProt Q3V6T2, HMDBP14446); also called Akt phosphorylation enhancer, Coiled-coil domain-containing protein 88A, G alpha-interacting vesicle-associated protein, Girders of actin filament, Hook-related protein 1, APE, GIV, HkRP1